Pathway figure: The carotenoid biosynthetic pathway in plants
Paper: Genome-Wide Association Study and Pathway-Level Analysis of Kernel Color in Maize. Brenda F. Owens, et al. G3 (Bethesda). 2019 Jun;9(6):1945-1955. PMC6553525, F2
Candidate Homo sapiens genes, from OCR of the figure and alias matching: SLC26A4

Caption: The carotenoid biosynthetic pathway in plants. Enzyme names and abbreviations: phytoene synthase (PSY), phytoene desaturase (PDS), ζ-carotene isomerase (ZDS), ζ-carotene desaturase (ZDS), carotenoid isomerase (Crt-ISO), lycopene β-cyclase (LCYB), lycopene ε-cyclase (LCYE), β-carotene hydroxylase (CRTRB), P450 carotenoid β-ring hydroxylase (CYP97A), P450 carotenoid epsilon-ring hydroxylase (CYP97C), zeaxanthin epoxidase (ZEP).
